hsa-miR-9-5p
Mus musculus, miRTarBase

Content: experimentally tested microRNA to target interactions; genes are those of the organism named

Repressed targets with strong evidence (1):
- Prtg (protogenin): Luciferase reporter assay; PMID 23754433
